Pathway: CTP biosynthesis via salvage pathway
Organism: Borrelia hermsii (strain HS1 / DAH)

Class: Pyrimidine metabolism

Sub-pathway: CTP from cytidine
Step 1 of 3: Uridine kinase, gene udk (BH0015), UniProt B2S1K4, EC 2.7.1.48
  uridine + ATP = UMP + ADP + H(+) [RHEA:16825]
  cytidine + ATP = CMP + ADP + H(+) [RHEA:24674]
  Location: Cytoplasm
  Evidence for the pathway: by sequence model
